Solute carrier family 45
Organism: Homo sapiens
Source: HGNC, mainclass

Members (4):
1. SLC45A1, SLC45A2, SLC45A3, SLC45A4